(2E,6E)-farnesyl-diphosphate diphosphate-lyase (cyclizing, guaia-4,6-diene-forming)
KEGG reaction R11844

[Equation]
trans,trans-Farnesyl diphosphate <=> Guaia-4,6-diene + Diphosphate

[Compounds]
  Diphosphate (C00013, H4P2O7)
  trans,trans-Farnesyl diphosphate (C00448, C15H28O7P2)
  Guaia-4,6-diene (C21705)

[Enzymes]
  guaia-4,6-diene synthase (EC 4.2.3.179)

[Cross-references]
  RHEA: 54111
